Pyridoxine 5'-phosphate biosynthesis in Salmonella typhi

Class: Cofactor biosynthesis

Sub-pathway: pyridoxine 5'-phosphate from D-erythrose 4-phosphate
Step 1 of 5: D-erythrose-4-phosphate dehydrogenase, gene epd (STY3228), UniProt Q8XGA4, EC 1.2.1.72
  D-erythrose 4-phosphate + NAD(+) + H2O = 4-phospho-D-erythronate + NADH + 2 H(+) [RHEA:12056]
  Location: Cytoplasm
  Evidence for the pathway: by sequence model
Step 2 of 5: Erythronate-4-phosphate dehydrogenase, gene pdxB (STY2601), UniProt P60801, EC 1.1.1.290
  4-phospho-D-erythronate + NAD(+) = (R)-3-hydroxy-2-oxo-4-phosphooxybutanoate + NADH + H(+) [RHEA:18829]
  Location: Cytoplasm
  Evidence for the pathway: by sequence model
Step 3 of 5: Phosphoserine aminotransferase, gene serC (STY0977), UniProt P62677, EC 2.6.1.52
  O-phospho-L-serine + 2-oxoglutarate = 3-phosphooxypyruvate + L-glutamate [RHEA:14329]
  4-(phosphooxy)-L-threonine + 2-oxoglutarate = (R)-3-hydroxy-2-oxo-4-phosphooxybutanoate + L-glutamate [RHEA:16573]
  Cofactors: pyridoxal 5'-phosphate
  Location: Cytoplasm
  Function: Catalyzes the reversible conversion of 3-phosphohydroxypyruvate to phosphoserine and of 3-hydroxy-2-oxo-4-phosphonooxybutanoate to phosphohydroxythreonine.
  Evidence for the pathway: by sequence model
Step 4 of 5: 4-hydroxythreonine-4-phosphate dehydrogenase, gene pdxA (STY0106), UniProt P58715, EC 1.1.1.262
  4-(phosphooxy)-L-threonine + NAD(+) = 3-amino-2-oxopropyl phosphate + CO2 + NADH [RHEA:32275]
  Cofactors: Zn(2+), Mg(2+), Co(2+)
  Location: Cytoplasm
  Function: Catalyzes the NAD(P)-dependent oxidation of 4-(phosphooxy)-L-threonine (HTP) into 2-amino-3-oxo-4-(phosphooxy)butyric acid which spontaneously decarboxylates to form 3-amino-2-oxopropyl phosphate (AHAP).
  Evidence for the pathway: by sequence model
Step 5 of 5: Pyridoxine 5'-phosphate synthase, gene pdxJ (STY2824), UniProt Q8Z4K6, EC 2.6.99.2
  3-amino-2-oxopropyl phosphate + 1-deoxy-D-xylulose 5-phosphate = pyridoxine 5'-phosphate + phosphate + 2 H2O + H(+) [RHEA:15265]
  Location: Cytoplasm
  Evidence for the pathway: by sequence model
